Reaction: 7beta-aminodeacetoxycephalosporanic acid + phenyl acetate = Phenylacetyl-7-aminodeacetoxy cephalosporanic acid + H2O
Not balanced or not checked.
Compounds:
- 7beta-aminodeacetoxycephalosporanic acid (MNXM102208; chebi:64984), C8H10N2O3S, charge 0, SMILES CC1=C(C(=O)O)N2C(=O)[C@@H](N)[C@H]2SC1
- phenyl acetate (MNXM737266; chebi:8082), C8H8O2, charge 0, SMILES CC(=O)OC1=CC=CC=C1
- Phenylacetyl-7-aminodeacetoxy cephalosporanic acid (MNXM163553; sabiorkM:20979)
- H2O (WATER; mnx:WATER), H2O, charge 0, SMILES [H]O[H]

The same reaction in each source database:
- SABIO-RK: H2O + Phenylacetyl-7-aminodeacetoxy cephalosporanic acid = 2-Phenyl acetate + 7-Aminodeacetoxy cephalosporanic acid

Names: penicillin amidase
EC numbers: 3.5.1.11 (penicillin amidase)
Source identifiers: SABIO-RK 10068
MetaNetX MNXR144299
